CACNB3 (calcium channel, voltage-dependent, beta 3 subunit)
Signalling relations curated in SPIKE. Organism: Homo sapiens.

- Interacts with: FASLG [PMID 19807924]; RELA (Y2H) [PMID 16525042]; SYT1 (Y2H) [PMID 17145710]